Pathway figure: Viral Activation of MK2-hsp27-p115RhoGEF-RhoA Signaling Axis Causes Cytoskeletal Rearrangements, P-body Disruption and ARE-mRNA Stabilization
Paper: Viral Activation of MK2-hsp27-p115RhoGEF-RhoA Signaling Axis Causes Cytoskeletal Rearrangements, P-body Disruption and ARE-mRNA Stabilization. Jennifer A. Corcoran, et al. PLoS Pathog. 2015 Jan;11(1):e1004597. PMC4287613, Figure 13
Candidate Homo sapiens genes, from OCR of the figure and alias matching: RHOA, SLC2A4RG, ACTA1, ACTG1, ACTB, ACTC1, ACTG2, ACTA2, HSPB1

Caption: When the p38/MK2 pathway is not activated by stress or KapB expression (cell on the left), MK2 remains in the nucleus, hsp27 remains bound to actin filaments, p115RhoGEF is found in a cytosolic oligomer-induced inhibitory state, and RhoA is not active. In this case, the actin cytoskeleton is unchanged, p-bodies are not dispersed and ARE-containing RNAs remain unstable. When KapB is expressed (cell on the right), it mimics the stress-induced activation of the p38/MK2 pathway, binds to MK2 and stimulates its kinase activity, resulting in hsp27 phosphorylation and the stimulation of p115RhoGEF activity, leading to RhoA activation. The consequences of the dual stimulation of RhoA and MK2 by KapB are as follows: 1. RhoA and ROCK-dependent formation of actin stress fibers, and migratory and angiogenic phenotype and 2. RhoA-dependent but ROCK-independent dispersal of PBs that correlates with the increased stability of ARE-containing mRNAs and the translation of their encoded proinflammatory and angiogenic protein products.
